# ath-miR156a-5p

Organism: Arabidopsis thaliana
Source: miRTarBase
Content: experimentally tested microRNA to target interactions; genes are those of the organism named

Repressed targets with strong evidence (2):
- SPL3 (squamosa promoter binding protein-like 3): GFP reporter assay (site GCUUUGCUUACUCUCUUCUGUCAGUC, GCUUUGCUUACUCUCUUCUcgagGgg); PMID 17217458
- SPL15 (squamosa promoter binding protein-like 15): Luciferase reporter assay, qRT-PCR, Western blot; PMID 26841873
